Complex: Nuclear mitotic cohesin complex, STAG2 variant
Organism: Homo sapiens
Complex Portal accession: CPX-5991
Also called: Cohesin complex

Required for sister chromatid cohesion during mitotic cell division, which enables cells to attach sister kinetochores to microtubules with opposing polarity (bi-orientation) and subsequently resists the tendency of these microtubules to pull chromatids toward opposite spindle poles.

Properties: Before the commencement of replication, the cohesin complex is loaded onto DNA. The arms of the SMC1/3 molecules embrace the DNA, thereby forming a ring of approx. 40 nm diameter. The homologous ATPases SMC1 and SMC3 heterodimerize through their hinge domains with their head domains locked together by RAD21. Cohesion might be generated as the replication fork passes through the ring, entrapping both sister chromatids inside. At the metaphase to anaphase transition, RAD21 is cleaved by separase, thereby opening the lock of the SMC1/3 head domains. The ring opens and sister chromatids can be pulled to opposite spindle poles. RAD21 is required to efficiently recruit meiotic axis proteins and evenly distribute these along the meiotic chromosomes. STAGs bind RAD21 and provide docking sites for other regulators.

Gene Ontology: establishment of mitotic sister chromatid cohesion (GO:0034087); mitotic cohesin complex (GO:0030892); chromatin binding (GO:0003682); nucleus (GO:0005634)

Components:
1. RAD21 (Double-strand-break repair protein rad21 homolog, UniProt O60216)
2. SMC1A (Structural maintenance of chromosomes protein 1A, UniProt Q14683)
3. STAG2 (Cohesin subunit SA-2, UniProt Q8N3U4)
4. SMC3 (Structural maintenance of chromosomes protein 3, UniProt Q9UQE7)

Reactome: R-HSA-1641505, R-HSA-2545214
PDB structures: 6WG4, 6WG6
Evidence: physical interaction evidence used in manual assertion (ECO:0000353); intact:EBI-16028149
References: PMID 30479058, PMID 32409525